Curated chemical-gene interactions, Comparative Toxicogenomics Database
Organism: Mus musculus

Interactions in context:
- the compound inhibits the reaction [Isoproterenol results in increased expression of COL1A1 mRNA] (PMID 37269933)
- PPARA protein promotes the reaction [the compound inhibits the reaction [Isoproterenol results in decreased expression of MYH6 mRNA]] (PMID 37269933)
- the compound inhibits the reaction [Isoproterenol results in increased expression of NPPA mRNA] (PMID 37269933)
- PPARA protein promotes the reaction [the compound inhibits the reaction [Isoproterenol results in increased expression of NPPA mRNA]] (PMID 37269933)
- the compound inhibits the reaction [Isoproterenol results in increased expression of NPPB mRNA] (PMID 37269933)
- PPARA protein promotes the reaction [the compound inhibits the reaction [Isoproterenol results in increased expression of NPPB mRNA]] (PMID 37269933)
- the compound inhibits the reaction [Isoproterenol results in increased expression of TGFB1 mRNA] (PMID 37269933)

Effects on cell and tissue processes:
- the compound inhibits the reaction [Angiotensin II results in increased negative regulation of oxidative phosphorylation], in Myocytes, Cardiac (PMID 37269933)
- the compound inhibits the reaction [Isoproterenol results in increased positive regulation of cardiac muscle hypertrophy], in Heart (PMID 37269933)
- the compound results in increased positive regulation of peroxisome proliferator activated receptor signaling pathway, in Heart (PMID 37269933)

Compound: celastrol methyl ester (MeSH C000718427)
